Relations of Homo sapiens FAM95C in Comparative Toxicogenomics Database, through Pathway Commons

FAM95C is affected by S-(1,2-dichlorovinyl)-L-cysteine [PMID 35811015]; aristolochic acid A [PMID 33212167]; lipopolysaccharide [PMID 35811015]; propofol [PMID 35238236].